Category: Glycosyltransferase 7
Organism: Homo sapiens
Source: UniProt family, family

Members (7):
1. B4GALT1, B4GALT2, B4GALT3, B4GALT4, B4GALT5, B4GALT6, B4GALT7